A biochemical reaction

## Equation
myo-Inositol + NAD+ <=> 2,4,6/3,5-Pentahydroxycyclohexanone + NADH + H+

## Compounds
* NAD+ (C00003, C21H28N7O14P2)
* NADH (C00004, C21H29N7O14P2)
* H+ (C00080, H)
* myo-Inositol (C00137, C6H12O6)
* 2,4,6/3,5-Pentahydroxycyclohexanone (C00691, C6H10O6)

## Substrate-product pairs
* NAD+ / NADH (RC00001)
* myo-Inositol / 2,4,6/3,5-Pentahydroxycyclohexanone (RC00182)

## Pathways
* Streptomycin biosynthesis (map00521)
* Inositol phosphate metabolism (map00562)
* Metabolic pathways (map01100)
* Biosynthesis of secondary metabolites (map01110)
* Microbial metabolism in diverse environments (map01120)

The reaction described above: myo-inositol:NAD+ 2-oxidoreductase
KEGG reaction R01183

## Enzymes
* inositol 2-dehydrogenase (EC 1.1.1.18)

## Orthologs
* myo-inositol 2-dehydrogenase / D-chiro-inositol 1-dehydrogenase (iolG, K00010)

## Cross-references
* RHEA: 16952
